bisphenol S
organism not stated, Comparative Toxicogenomics Database, MeSH C543008

Bisphenol S results in decreased activity of protein:
- SLCO1C1 (PMID 38761188)

Interactions in context:
- bisphenol S inhibits the reaction [SLCO1C1 protein results in increased uptake of Thyroxine] (PMID 38761188)

Effects on cell and tissue processes:
- bisphenol S results in increased negative regulation of intracellular estrogen receptor signaling pathway (PMID 25775505)
- bisphenol S results in increased positive regulation of intracellular estrogen receptor signaling pathway (PMID 25775505, 30192161)
- bisphenol S results in increased regulation of androgen receptor signaling pathway (PMID 25775505)
